Left side:
- 3-oxo-(15Z,18Z,21Z,24Z,27Z)-triacontapentaenoyl-CoA [(15Z,18Z,21Z,24Z,27Z)-3-oxotriacontapentaenoyl-CoA(4−)]: CHEBI:74246; formula C51H78N7O18P3S, charge -4; SMILES CC/C=C\C/C=C\C/C=C\C/C=C\C/C=C\CCCCCCCCCCCC(=O)CC(=O)SCCNC(=O)CCNC(=O)[C@H](O)C(C)(C)COP(=O)([O-])OP(=O)([O-])OC[C@H]1O[C@@H](n2cnc3c(N)ncnc32)[C@H](O)[C@@H]1OP(=O)([O-])[O-]
- NADPH [NADPH(4−)]: CHEBI:57783; formula C21H26N7O17P3, charge -4; SMILES NC(=O)C1=CN([C@@H]2O[C@H](COP(=O)([O-])OP(=O)([O-])OC[C@H]3O[C@@H](n4cnc5c(N)ncnc54)[C@H](OP(=O)([O-])[O-])[C@@H]3O)[C@@H](O)[C@H]2O)C=CC1
- H(+) [hydron]: CHEBI:15378; formula H, charge 1; SMILES [H+]
Right side:
- (3R)-hydroxy-(15Z,18Z,21Z,24Z,27Z)-triacontapentaenoyl-CoA [(3R,15Z,18Z,21Z,24Z,27Z)-3-hydroxytriacontapentaenoyl-CoA(4−)]: CHEBI:76470; formula C51H80N7O18P3S, charge -4; SMILES CC/C=C\C/C=C\C/C=C\C/C=C\C/C=C\CCCCCCCCCCC[C@@H](O)CC(=O)SCCNC(=O)CCNC(=O)[C@H](O)C(C)(C)COP(=O)([O-])OP(=O)([O-])OC[C@H]1O[C@@H](n2cnc3c(N)ncnc32)[C@H](O)[C@@H]1OP(=O)([O-])[O-]
- NADP(+) [NADP(3−)]: CHEBI:58349; formula C21H25N7O17P3, charge -3; SMILES NC(=O)c1ccc[n+]([C@@H]2O[C@H](COP(=O)([O-])OP(=O)([O-])OC[C@H]3O[C@@H](n4cnc5c(N)ncnc54)[C@H](OP(=O)([O-])[O-])[C@@H]3O)[C@@H](O)[C@H]2O)c1
Reaction SMILES (left to right): CC/C=C\C/C=C\C/C=C\C/C=C\C/C=C\CCCCCCCCCCCC(=O)CC(=O)SCCNC(=O)CCNC(=O)[C@H](O)C(C)(C)COP(=O)([O-])OP(=O)([O-])OC[C@H]1O[C@@H](N2C=NC3=C2N=CN=C3N)[C@H](O)[C@@H]1OP(=O)([O-])[O-].NC(=O)C1=CN([C@@H]2O[C@H](COP(=O)([O-])OP(=O)([O-])OC[C@H]3O[C@@H](N4C=NC5=C4N=CN=C5N)[C@H](OP(=O)([O-])[O-])[C@@H]3O)[C@@H](O)[C@H]2O)C=CC1.[H+]>>CC/C=C\C/C=C\C/C=C\C/C=C\C/C=C\CCCCCCCCCCC[C@@H](O)CC(=O)SCCNC(=O)CCNC(=O)[C@H](O)C(C)(C)COP(=O)([O-])OP(=O)([O-])OC[C@H]1O[C@@H](N2C=NC3=C2N=CN=C3N)[C@H](O)[C@@H]1OP(=O)([O-])[O-].NC(=O)C1=CC=C[N+]([C@@H]2O[C@H](COP(=O)([O-])OP(=O)([O-])OC[C@H]3O[C@@H](N4C=NC5=C4N=CN=C5N)[C@H](OP(=O)([O-])[O-])[C@@H]3O)[C@@H](O)[C@H]2O)=C1
Status: approved, chemically balanced.

Literature: PMID:12482854

These participants make up RHEA:39507: 3-oxo-(15Z,18Z,21Z,24Z,27Z)-triacontapentaenoyl-CoA + NADPH + H(+) = (3R)-hydroxy-(15Z,18Z,21Z,24Z,27Z)-triacontapentaenoyl-CoA + NADP(+)
Gene Ontology function: GO:0018454 acetoacetyl-CoA reductase activity
Specific form of: a very-long-chain (3R)-3-hydroxyacyl-CoA + NADP(+) = a very-long-chain 3-oxoacyl-CoA + NADPH + H(+) (RHEA:48680)
